MNXR204503: reaction in the MetaNetX namespace

Reaction: cerivastatin-M1-glucuronide [side 1] + H(+) [side 1] + ADP [side 1] + phosphate [side 1] = cerivastatin-M1-glucuronide [side 2] + ATP [side 1] + H2O [side 1]
Mass and charge balanced. Transport between compartments.
Compounds:
- cerivastatin-M1-glucuronide (MNXM1582269; vmhM:cvm1gluc), C30H36FNNaO11, charge -1, SMILES CC(C)C1=NC(C(C)C)=C(COC2OC(C(=O)[O-])C(O)C(O)C2O)C(C2=CC=C(F)C=C2)=C1C=CC(O)CC(O)C(=O)[O-].[Na+]
- H(+) (MNXM1; mnx:PROTON), H, charge 1, SMILES [H+]
- ADP (MNXM40333; chebi:456216), C10H12N5O10P2, charge -3, SMILES NC1=NC=NC2=C1N=CN2[C@@H]1O[C@H](COP(=O)([O-])OP(=O)([O-])[O-])[C@@H](O)[C@H]1O
- phosphate (MNXM9; chebi:43474), HO4P, charge -2, SMILES [H]OP(=O)([O-])[O-]
- ATP (MNXM3; chebi:30616), C10H12N5O13P3, charge -4, SMILES NC1=NC=NC2=C1N=CN2[C@@H]1O[C@H](COP(=O)([O-])OP(=O)([O-])OP(=O)([O-])[O-])[C@@H](O)[C@H]1O
- H2O (WATER; mnx:WATER), H2O, charge 0, SMILES [H]O[H]

The same reaction in each source database:
- VMH CVM1GLUCabc: Water [cytosol] + ATP [cytosol] + cerivastatin-M1-glucuronide [extracellular] => h [cytosol] + ADP [cytosol] + hydrogenphosphate [cytosol] + cerivastatin-M1-glucuronide [cytosol]
